# RBPMS
Organism: Homo sapiens
Identifier: Q93062
Protein name: RNA-binding protein with multiple splicing

Regulation collected from pathway and interaction resources:
1. FASTK (Fas-activated serine/threonine kinase) acts on RBPMS [HPRD, PhosphoPoint, SPIKE; PMID 16189514, 16713569]
2. Signalling regulators without a cited paper, each acts on RBPMS: MAPK1 [iPTMnet]
3. Signalling regulators without a cited paper, each activates RBPMS: PIM2 [Wang]
4. AR (Androgen receptor) induces transcription of RBPMS [DoRothEA-A, DoRothEA-reviews, HTRIdb, ReMap, DoRothEA confidence A; PMID 17721441, 20610535]
5. FOXP3 (Forkhead box protein P3) regulates transcription of RBPMS [HTRIdb; PMID 20554955]
6. GLI1 (Transcription activator GLI1) induces transcription of RBPMS [TFactS; PMID 19095649]
7. hsa-miR-21* targets the mRNA of RBPMS [miRTarBase; PMID 27166999]
8. Binding partners, no direction known: ARHGAP9 [HPRD, SPIKE; PMID 16189514, 16713569]; ATN1 [HPRD, SPIKE; PMID 16713569]; ATXN1 [HPRD, HuRI, IntAct, Lit-BM-17, SPIKE; PMID 16713569, 25416956, 32296183, 32814053]; C1orf94 [HPRD, IntAct; PMID 16189514, 25416956]; CCNK [HPRD, IntAct, SPIKE; PMID 16189514, 25416956, 16713569]; CDC23 [HPRD, IntAct, SPIKE; PMID 16189514, 25416956, 16713569]; CDC42EP1 [HPRD, SPIKE; PMID 16189514, 16713569]; CNNM3 [HPRD, HuRI, SPIKE; PMID 16189514, 16713569]; DAZAP2 [HPRD, HuRI, IntAct, SPIKE; PMID 16189514, 25416956, 27107012, 32296183, 16713569]; DTX2 [HPRD, IntAct, SPIKE; PMID 16189514, 25416956, 16713569]; DVL2 [HPRD, SPIKE; PMID 16189514, 16713569]; EWSR1 [HPRD, SPIKE; PMID 16189514, 16713569]; EYA2 [HPRD, SPIKE; PMID 16189514, 16713569]; FOXP3 [HINT, IntAct; PMID 25910212, 25416956, 29892012, 31515488]; FOXS1 [HPRD, SPIKE; PMID 16189514, 16713569]; FXR2 [HPRD, SPIKE; PMID 16189514, 16713569]; GCM2 [HINT, IntAct; PMID 25910212, 25416956, 29892012, 31515488]; GRAP2 [HPRD, SPIKE; PMID 16189514, 16713569]; GSE1 [HPRD, SPIKE; PMID 16189514]; HEYL [HPRD, IntAct, SPIKE; PMID 16189514, 25416956, 16713569]; HOXA9 [HPRD, SPIKE; PMID 16189514, 16713569]; HOXB9 [HPRD, SPIKE; PMID 16189514, 16713569]; KRTAP19-5 [HuRI, IntAct; PMID 25416956]; LRRC41 [HPRD, SPIKE; PMID 16189514, 16713569]; LZTS2 [HPRD, SPIKE; PMID 16189514, 16713569]; NEU4 [HPRD, SPIKE; PMID 16189514, 16713569]; OTX1 [HPRD, IntAct, SPIKE; PMID 16189514, 25416956, 16713569]; PATZ1 [HuRI, IntAct; PMID 27107012, 32296183]; PDLIM4 [HPRD, SPIKE; PMID 16189514, 16713569]; PHF1 [HPRD, HuRI, IntAct, SPIKE; PMID 16189514, 25416956, 16713569]
9. Binding partners, no direction known: PIN1 [HPRD, IntAct, SPIKE; PMID 16189514, 25416956, 16713569]; PITX1 [HINT, HPRD, IntAct, SPIKE; PMID 25910212, 16189514, 24722188, 25416956, 29892012, 31515488, 16713569]; POGZ [HuRI, IntAct; PMID 27107012, 32296183]; POM121 [HPRD, IntAct, SPIKE; PMID 16189514, 25416956, 16713569]; QKI [HINT, HPRD, IntAct, Lit-BM-17, SPIKE; PMID 30217970, 34133714, 16713569, 25416956]; RABL6 [HPRD, SPIKE; PMID 16189514, 16713569]; RBFOX1 [HuRI, IntAct; PMID 24722188, 32296183]; RBFOX2 [HINT, HPRD, HuRI, SPIKE; PMID 30217970, 33961781, 34133714, 16189514, 16713569]; RBM24 [HuRI, SPIKE; PMID 16713569]; RBPMS [HINT, HPRD; PMID 26347403, 16189514]; RBPMS2 [HINT, HuRI; PMID 33961781]; RHOXF2 [HPRD, HuRI, IntAct, SPIKE; PMID 16189514, 25416956]; RUSC1 [HuRI, IntAct; PMID 25416956, 31515488]; SERF2 [HPRD, SPIKE; PMID 16189514, 16713569]; SF1 [HINT, HPRD, SPIKE; PMID 26420826, 34133714, 16189514, 16713569]; SMUG1 [HPRD, HuRI, InnateDB, SPIKE; PMID 16189514, 16713569]; SNRPC [HINT, HuRI; PMID 34133714]; SPMIP9 [HPRD, HuRI, IntAct, SPIKE; PMID 16189514, 25416956]; STRBP [HINT, HPRD, IntAct, SPIKE; PMID 26871637, 16189514, 25416956, 16713569]; TBX6 [HuRI, IntAct; PMID 24722188, 32296183]; TLE5 [HuRI, InnateDB, IntAct; PMID 25416956, 27107012, 32296183]; TOLLIP [HPRD, IntAct, SPIKE; PMID 16189514, 25416956, 16713569]; TRIP13 [HPRD, SPIKE; PMID 16189514, 16713569]; ZBTB32 [HuRI, IntAct; PMID 26871637, 30886144, 32296183]; ZC3H10 [HPRD, IntAct, SPIKE; PMID 16189514, 25416956, 17145710]; ZNF581 [HPRD, HuRI, IntAct, SPIKE; PMID 16189514, 25416956, 27107012, 32296183, 16713569]

Intercellular roles and location: intracellular